Pathway figure: Tumor-Suppressor Role of the A1-Na/K-ATPase Signalosome in NASH Related Hepatocellular Carcinoma
Paper: Tumor-Suppressor Role of the α1-Na/K-ATPase Signalosome in NASH Related Hepatocellular Carcinoma . Utibe-Abasi S. Udoh, et al. Int J Mol Sci. 2022 Jul;23(13):7359. PMC9266688, F8
Possible Homo sapiens genes, matched automatically to the figure's text: FOXO1, SRC, EGFR, MTOR

Caption: Proposed schematic diagram of activated α1-NKA Signalosome mediated NASH-related HCC malignancy. At the onset of NAFLD, the signalosome is inactive but as NAFLD progresses there is generation of ROI, resulting in the activation of the signalosome and induction of NASH. Continuous activation of the signalosome by ROI, coupled with the underlying NASH microenvironment results in the amplification of ROI production via the EGFR-Ras/Raf/MEK/ERK cascade, turning into a vicious cycle that intensifies the activation of the α1-NKA/Src signalosome which concludes in genesis of liver malignancy by survivin overexpression. Survivin induces carcinogenesis by inhibiting apoptosis, and heightening cell proliferation and tumor angiogenesis. The chart also displays certain proteins and metabolic and morphological disarray that drive activated α1-NKA signalosome-mediated hepatocarcinogenesis. (Note: EGFR, Ras/Raf/MEK/ERK pathway symbols adapted from [] Cui and Xie, 2017; Molecules).
